# 3-Fluorobenzoate
KEGG compound C02364
Also called: 3-Fluorobenzoic acid

[Properties]
- Formula: C7H5FO2
- Exact mass: 140.0274
- Mol weight: 140.11

[Reactions]
- 3-Fluorobenzoate + NADH + Oxygen + H+ <=> 3-Fluorocyclohexadiene-cis,cis-1,2-diol-1-carboxylate + NAD+ (R08108, EC 1.14.12.10)
- 3-Fluorobenzoate + NADH + H+ + Oxygen <=> 5-Fluorocyclohexadiene-cis,cis-1,2-diol-1-carboxylate + NAD+ (R08109, EC 1.14.12.10)

[Pathways]
- Fluorobenzoate degradation (map00364)
- Metabolic pathways (map01100)
- Microbial metabolism in diverse environments (map01120)
- Degradation of aromatic compounds (map01220)

[Cross-references]
- CAS: 455-38-9
- PubChem: 5409
- ChEBI: 20021 28665
- J-GLOBAL: J47.806G
